MNXR154180: reaction in the MetaNetX namespace

Reaction: Nhlys (MNXM1093431) + NADP(+) (MNXM5) = L-lysine (MNXM1364268) + O2 (MNXM735438) + NADPH (MNXM738702)
Not balanced or not checked.
Compounds:
- Nhlys (MNXM1093431; biggM:nhlys)
- NADP(+) (MNXM5; chebi:58349), C21H25N7O17P3, charge -3, SMILES NC(=O)C1=CC=C[N+]([C@@H]2O[C@H](COP(=O)([O-])OP(=O)([O-])OC[C@H]3O[C@@H](N4C=NC5=C4N=CN=C5N)[C@H](OP(=O)([O-])[O-])[C@@H]3O)[C@@H](O)[C@H]2O)=C1
- L-lysine (MNXM1364268; chebi:32551), C6H15N2O2, charge 1, SMILES [NH3+]CCCC[C@H]([NH3+])C(=O)[O-]
- O2 (MNXM735438; chebi:15379), O2, charge 0, SMILES O=O
- NADPH (MNXM738702; chebi:57783), C21H26N7O17P3, charge -4, SMILES NC(=O)C1=CN([C@@H]2O[C@H](COP(=O)([O-])OP(=O)([O-])OC[C@H]3O[C@@H](N4C=NC5=C4N=CN=C5N)[C@H](OP(=O)([O-])[O-])[C@@H]3O)[C@@H](O)[C@H]2O)C=CC1

The same reaction in each source database:
- BiGG ABSD: Nicotinamide adenine dinucleotide phosphate + Nhlys = L-Lysine + Nicotinamide adenine dinucleotide phosphate - reduced + O2 O2
